Ivarmacitinib (USAN)
KEGG drug D12211

## Properties
- Formula: C18H22N8O2S
- Exact mass: 414.1586
- Mol weight: 414.49

## Efficacy
- Anti-inflammatory disease, Autoimmune disease treatment

## Targets
- JAK1

## Pathways of the targets
- JAK-STAT signaling pathway (hsa04630)
- Th1 and Th2 cell differentiation (hsa04658)
- Th17 cell differentiation (hsa04659)

## Interactions
- DDI search

## Class
- Anti-inflammatory
- DG01985  Disease modifying anti-rheumatic drug (DMARD)
- DG02020  JAK inhibitor

## Classification
- Drug groups > Anti-inflammatory > DG01985  Disease modifying anti-rheumatic drug (DMARD) > DG02020  JAK inhibitor > DG03175  Ivarmacitinib
- Target-based classification of drugs > Protein kinases > Non-receptor tyrosine kinases > JAK family > JAK1

## Comment
- Chemical structure group: DG03175

## Cross-references
- CAS: 1445987-21-2
- PubChem: 497620624
